EC 1.3.5.1: succinate dehydrogenase (BRENDA) (part 6 of 12)

Khunderyakova, N.V.; Zakharchenko, M.V.; Zakharchenko, A.V.; Kondrashova, M.N. Hyperactivation of succinate dehydrogenase in lymphocytes of newborn rats (2008), Biochemistry (Moscow), 73, 337-341.
Organisms: Rattus norvegicus
Specific activity: activities in hyperadrenergic newborn or adult rat leukocytes, overview
Localisation: mitochondrion
Source tissue: lymphocyte (from newborn and adult rats both in hyperadrenergic status, the activity in newborn rats is 3-8fold higher than in adult rats)
Temperature optimum: 37 °C (assay at)
Names used: SDH

Oyedotun, K.S.; Sit, C.S.; Lemire, B.D. The Saccharomyces cerevisiae succinate dehydrogenase does not require heme for ubiquinone reduction (2007), Biochim. Biophys. Acta, 1767, 1436-1445.
Organisms: Saccharomyces cerevisiae
Protein: wild-type strain YPH499
Natural substrates and products: succinate + ubiquinone -> fumarate + ubiquinol
Substrates and products: succinate + 2,6-dichlorophenol indophenol -> fumarate + reduced 2,6-dichlorophenol indophenol
Cofactors: FAD (flavoprotein, 41 pmol FAD per mg of protein in wild-type strain YPH499, possesses a flavoprotein subunit Sdh1p as part of the catalytic dimer of the tetrameric enzyme); heme b562 (the enzyme has a heme b-containing membrane-anchoring dimer, comprising the Sdh3p and Sdh4p subunits, overview); ubiquinone
Metals and ions: Fe2+ (non-heme iron in the iron-sulfur protein in subunit Sdh2p as part of the catalytic dimer of the tetrameric enzyme, and heme iron in a heme b-containing membrane-anchoring dimer, comprising the Sdh3p and Sdh4p subunits, overview)
KM: 0.003 mM for 2,6-dichlorophenol indophenol (22°C, wild-type strain YPH499); 0.007 mM for 2,6-dichlorophenol indophenol (22°C, Sdh3p/Sdh4p double mutant strain H106A/C78A)
Localisation: mitochondrial membrane (the enzyme has a heme b-containing membrane-anchoring dimer, comprising the Sdh3p and Sdh4p subunits, overview)
Variants: C78A (site-directed mutagenesis of the subunit Sdh4p residue an axial ligand of heme binding, leads to highly reduced to undetectable levels of heme b562 compared to the wild-type enzyme); C78A/H106A (site-directed mutagenesis of the subunits Sdh3p and Sdh4p, leads to highly reduced to undetectable levels of heme b562 and reduced cell growth compared to the wild-type enzyme); H106A (site-directed mutagenesis of the subunit Sdh3p residue, an axial ligand of heme binding, leads to highly reduced to undetectable levels of heme b562 compared to the wild-type enzyme); construction of a gene SDH3 disruption mutant by gene replacement, effects of mutations of the enzyme subunits on the electron transfer activities in mitochondrial membranes of mutant yeast cells compared to the wild-type strain, overview
Subunits: structure molecular dynamic simulations using the crystal structure with PDB ID 1PB4; tetramer (composed of a catalytic dimer, comprising a flavoprotein subunit Sdh1p and an iron-sulfur protein Sdh2p, and a heme b-containing membrane-anchoring dimer, comprising the Sdh3p and Sdh4p subunits, overview)
Temperature optimum: 22 °C (assay at)
Cloning: complementation of a commercially available SDH3/SDH4 double knockout mutant yeast strain, subcloning of SDH genes in Escherichia coli strain DH5alpha
Names used: SDH

Christenson, A.; Gustavsson, T.; Gorton, L.; Haegerhaell, C. Direct and mediated electron transfer between intact succinate:quinone oxidoreductase from Bacillus subtilis and a surface modified gold electrode reveals redox state-dependent conformational changes (2008), Biochim. Biophys. Acta, 1777, 1203-1210.
Organisms: Bacillus subtilis, Bacillus subtilis 3G18
Protein: harbors the entire sdh operon on a low copy number plasmid [Bacillus subtilis, Bacillus subtilis 3G18]
Natural substrates and products: succinate + ubiquinone -> fumarate + ubiquinol [Bacillus subtilis, Bacillus subtilis 3G18]
Substrates and products: electronic communication between purified SQR and a surface modified gold capillary electrode, redox titrations, overview [Bacillus subtilis, Bacillus subtilis 3G18]; succinate + 2,6-dichlorophenolindophenol -> fumarate + reduced 2,6-dichlorophenolindophenol [Bacillus subtilis, Bacillus subtilis 3G18]
Cofactors: 2,6-dichlorophenolindophenol [Bacillus subtilis]; heme (in a di-heme membrane anchor protein harboring two putative quinone binding sites) [Bacillus subtilis]; ubiquinone (two putative binding sites in the di-heme membrane anchoring protein) [Bacillus subtilis]
Inhibitors (-): 2-n-heptyl-4 hydroxyquinoline N-oxide (a specific inhibitor, i.e. HQNO, which binds to quinone binding site Qd in SQR) [Bacillus subtilis]; oxaloacetate (an inhibitor of the succinate binding site) [Bacillus subtilis]
Localisation: membrane [Bacillus subtilis]
Subunits: the enzyme from Bacillus subtilis consists of two hydrophilic protein subunits comprising succinate dehydrogenase, and a di-heme membrane anchor protein harboring two putative quinone binding sites, overview [Bacillus subtilis]
pH optimum: 7.4 (assay at) [Bacillus subtilis]
Purification: enzyme from membranes of strain 3G18, expressed from low copy plasmid [Bacillus subtilis]
Names used: SQR [Bacillus subtilis]; succinate:quinone oxidoreductase [Bacillus subtilis]

Victor, E.G.; Zanette, F.; Aguiar, M.R.; Aguiar, C.S.; Cardoso, D.C.; Cristiano, M.P.; Streck, E.L.; Paula, M.M. Effect of ruthenium complexes on the activities of succinate dehydrogenase and cytochrome oxidase (2007), Chem. Biol. Interact., 170, 59-66.
Organisms: Rattus norvegicus
Protein: male Wistar rats
Substrates and products: succinate + oxidized 2,6-dichlorophenolindophenol -> fumarate + reduced 2,6-dichlorophenolindophenol
Cofactors: 2,6-dichlorophenolindophenol
Inhibitors (-): trans-[RuCl2(3,4-pyridinedicarboxylic acid)4] (inhibits the enzyme of skeletal muscle and liver); trans-[RuCl2(3,5-pyridinedicarboxylic acid)4] (inhibits the enzyme of heart, skeletal muscle, liver, and kidney); trans-[RuCl2(3-pyridinecarboxylic acid)4] (inhibits the enzyme of hippocampus, cerebral cortex, heart and liver); trans-[RuCl2(4-pyridinecarboxylic acid)4] (inhibits the enzyme of heart and hippocampus)
Localisation: mitochondrion
Source tissue: brain; cerebral cortex; corpus striatum; heart; hippocampus; kidney; liver; skeletal muscle
pH optimum: 7.4 (assay at)
Temperature optimum: 30 °C (assay at)
Names used: cf. EC 1.3.5.1; SDH

Timmers, H.J.; Pacak, K.; Bertherat, J.; Lenders, J.W.; Duet, M.; Eisenhofer, G.; Stratakis, C.A.; Niccoli-Sire, P.; Tran, B.H.; Burnichon, N.; Gimenez-Roqueplo, A.P. Mutations associated with succinate dehydrogenase D-related malignant paragangliomas (2008), Clin. Endocrinol. (Oxf.), 68, 561-566.
Organisms: Homo sapiens
Variants: D92Y (naturally occuring germline mutation of the subunit D encoding gene SDHD, the mutation is involved in metastatic paragangliomas development, phenotype); G148D (naturally occuring germline mutation of the subunit D encoding gene SDHD, the mutation is involved in metastatic paragangliomas development, phenotype); L85X (naturally occuring germline mutation of the subunit D encoding gene SDHD, the mutation is involved in metastatic paragangliomas development, phenotype); splicing defect mutant IVS2+5GA is a naturally occuring germline mutation of the subunit D encoding gene SDHD, the mutation is involved in metastatic paragangliomas development, phenotype; W43X (naturally occuring germline mutation of the subunit D encoding gene SDHD, the mutation is involved in metastatic paragangliomas development, phenotype); Y114X (naturally occuring germline mutation of the subunit D encoding gene SDHD, the mutation is involved in metastatic paragangliomas development, phenotype)
Cloning: gene SDHD, DNA and amino acid sequence determination and analysis of wild-type and mutant genes
Names used: SDH

Srirangalingam, U.; Walker, L.; Khoo, B.; Macdonald, F.; Gardner, D.; Wilkin, T.J.; Skelly, R.H.; George, E.; Spooner, D.; Monson, J.P.; Grossman, A.B.; Akker, S.A.; Pollard, P.J.; Plowman, N.; Avril, N.; Berney, D.M.; Burrin, J.M.; Reznek, R.H.; Kumar, V.K.; Maher, E.R.; Chew, S.L. Clinical manifestations of familial paraganglioma and phaeochromocytomas in succinate dehydrogenase B gene mutation carriers (2008), Clin. Endocrinol. (Oxf.), 69, 587-596.
Organisms: Homo sapiens
Variants: clinical manifestations of familial paraganglioma and phaeochromocytomas, that may include papillary renal cell carcinoma and macrovascular disease, in succinate dehydrogenase B gene mutation carriers, SDH-B mutation carriers develop disease early and predominantly in extra-adrenal locations, disease penetrance is incomplete, phenoypes, overview
Cloning: genes SDHD and SDHB, DNA and amino acid sequence determination of healthy individuals and patients with paraganglioma and phaeochromocytomas, several samples, overview; genes SDHD and SDHB, DNA and amino acid sequence determination of healthy individuals and patients with paraganglioma and phaeochromocytomas, several smaples, overview
Names used: SDH

Takekoshi, K.; Isobe, K.; Suzuki, H.; Nissato, S.; Kawakami, Y.; Kawai, K.; Yamada, N. R46Q mutation in the succinate dehydrogenase B gene (SDHB) in a Japanese family with both abdominal and thoracic paraganglioma following metastasis (2008), Endocr. J., 55, 299-303.
Organisms: Homo sapiens
Protein: genes SDHD and SDHB
Natural substrates and products: the nuclear genes SDHD and SDHB encode two mitochondrial enzyme complex II subunits and are associated with the development of familial pheochromocytomas and paraganglioma, i.e. the hereditary pheochromocytoma/paraganglioma syndrome, HPPS, and the following metastasis, overview
Localisation: mitochondrion
Variants: R46Q (a naturally occuring mutation in gene SDHB in a Japanese family with both abdominal and thoracic paraganglioma following metastasis)
Names used: SDH

Zelinka, T.; Timmers, H.J.; Kozupa, A.; Chen, C.C.; Carrasquillo, J.A.; Reynolds, J.C.; Ling, A.; Eisenhofer, G.; Lazurova, I.; Adams, K.T.; Whatley, M.A.; Widimsky, J.; Pacak, K. Role of positron emission tomography and bone scintigraphy in the evaluation of bone involvement in metastatic pheochromocytoma and paraganglioma: specific implications for succinate dehydrogenase enzyme subunit B gene mutations (2008), Endocr. Relat. Cancer, 15, 311-323.
Organisms: Homo sapiens
Protein: genes SDHB and SDHD
Natural substrates and products: succinate dehydrogenase enzyme subunit B gene mutations cause metastatic pheochromocytoma and paraganglioma, distribution of metastases in different tissues in correlation to the enzyme expression, sites of bone involvement, overview
Localisation: mitochondrion
Source tissue: bone
Names used: cf. EC 1.3.5.1; cf. EC 1.3.99.1; SDH

Pasini, B.; McWhinney, S.R.; Bei, T.; Matyakhina, L.; Stergiopoulos, S.; Muchow, M.; Boikos, S.A.; Ferrando, B.; Pacak, K.; Assie, G.; Baudin, E.; Chompret, A.; Ellison, J.W.; Briere, J.J.; Rustin, P.; Gimenez-Roqueplo, A.P.; Eng, C.; Carney, J.A.; Stratakis, C.A. Clinical and molecular genetics of patients with the Carney-Stratakis syndrome and germline mutations of the genes coding for the succinate dehydrogenase subunits SDHB, SDHC, and SDHD (2008), Eur. J. Hum. Genet., 16, 79-88.
Organisms: Homo sapiens
Natural substrates and products: enzyme subunit mutations are involved in the Carney-Stratakis syndrome and in development of gastrointestinal stromal tumors, overview
Variants: clinical and molecular genetics of patients with the Carney-Stratakis syndrome and germline mutations of the genes coding for the succinate dehydrogenase subunits SDHB, SDHC, and SDHD, causing gastrointestinal stromal tumors, phenotypes, overview
Cloning: DNA and amino acid sequence determinatis of wild-type and germline mutants of the genes coding for the enzyme subunits SDHB, SDHC, and SDHD

Huo, X.; Su, D.; Wang, A.; Zhai, Y.; Xu, J.; Li, X.; Bartlam, M.; Sun, F.; Rao, Z. Preliminary molecular characterization and crystallization of mitochondrial respiratory complex II from porcine heart (2007), FEBS J., 274, 1524-1529.
Organisms: Sus scrofa
Natural substrates and products: succinate + ubiquinone -> fumarate + ubiquinol (a key membrane complex in the tricarboxylic acid cycle that catalyzes the oxidation of succinate to fumarate in the mitochondrial matrix as succinate dehydrogenase)
Substrates and products: succinate + ubiquinone -> fumarate + ubiquinol (electrons are transferred from succinate to ubiquinone through the buried prosthetic groups FAD, [2Fe-2S] cluster, [4Fe-4S] cluster [3Fe-4S] cluster and heme, which form an integral part of the complex)
Cofactors: ubiquinone
Localisation: mitochondrial inner membrane
Source tissue: heart
Crystal structure: partially purified enzyme, crystal growth in ammonium sulfate preparation precipitate, X-ray diffraction structure determination and analysis at 2.4 A resolution
Purification: native enzyme complex from heart partially by ammonium sulfate fractionation
Names used: mitochondrial complex II; mitochondrial succinate:ubiquinone oxidoreductase

Giancaspero, T.A.; Wait, R.; Boles, E.; Barile, M. Succinate dehydrogenase flavoprotein subunit expression in Saccharomyces cerevisiae - involvement of the mitochondrial FAD transporter, Flx1p (2008), FEBS J., 275, 1103-1117.
Organisms: Saccharomyces cerevisiae
Natural substrates and products: additional information; comment, then products: succinate dehydrogenase flavoprotein subunit Sdh1p is bound by the mitochondrial FAD transporter, Flx1p, a member of the mitochondrial carrier family responsible for FAD transport in , FLX1p controls SDH activity by regulating the amount of flavinylated Sdh1p, overview (not stated)
Substrates and products: succinate dehydrogenase flavoprotein subunit Sdh1p is bound by the mitochondrial FAD transporter, Flx1p, a member of the mitochondrial carrier family responsible for FAD transport in , FLX1p controls SDH activity by regulating the amount of flavinylated Sdh1p, overview; products: (not stated)
Cofactors: FAD flavoprotein
Localisation: mitochondrion
Variants: the amount of Sdh1p decreases in an FAD transporter flx1D mutant strain, SDH1 coding sequence and the regulatory sequences located downstream of the SDH1 coding region, as well as protein import and cofactor attachment, seem to be not involved in the decrease in the amount of protein, FLX1 deletion or mutation results in a respiration-deficient phenotype, in which the activities of the mitochondrial FAD dependent-enzymes, lipoamide dehydrogenase and succinate dehydrogenase, are reduced, overview
Subunits: x * 70000, about, HA-tagged Sdh1p, SDS-PAGE, x * 66000, cleaved HA-tagged Sdh1p, SDS-PAGE
Molecular weight: 66000 x * 70000, about, HA-tagged Sdh1p, SDS-PAGE, x * 66000, cleaved HA-tagged Sdh1p, SDS-PAGE; 70000 x * 70000, about, HA-tagged Sdh1p, SDS-PAGE, x * 66000, cleaved HA-tagged Sdh1p, SDS-PAGE
Cloning: expression of HA-tagged Sdh1p coupled to the Escherichia coli lacZ reporter gene
Names used: succinate dehydrogenase flavoprotein subunit Sdh1p
Organism: gene SDH1

Salvi, M.; Morrice, N.A.; Brunati, A.M.; Toninello, A. Identification of the flavoprotein of succinate dehydrogenase and aconitase as in vitro mitochondrial substrates of Fgr tyrosine kinase (2007), FEBS Lett., 581, 5579-5585.
Organisms: Rattus norvegicus
Protein: Sdha (Q920L2) (flavoprotein subunit of thr succinate dehydrogenase; gene sdhA)
Substrates and products: the flavoprotein of succinate dehydrogenase is an in vitro substrate of and phosphorylated at Tyr535 and Tyr596 by the Fgr tyrosine kinase, overview
Cofactors: flavin (flavoprotein of succinate dehydrogenase)
Localisation: mitochondrion
Source tissue: brain
Post-translational modification: phosphoprotein (the flavoprotein of succinate dehydrogenase is an in vitro substrate of and phosphorylated at Tyr535 and Tyr596 by the Fgr tyrosine kinase, mass spectrometric analysis, overview)
Subunits: x * 70000, flavoprotein of succinate dehydrogenase, SDS-PAGE
Molecular weight: 70000 Da (x * 70000, flavoprotein of succinate dehydrogenase, SDS-PAGE)
Purification: native enzyme from brain mitochondria by anion and cation exchange chromatography followed by heparin affinity chromatography
Names used: SDH

Massung, R.F.; Hiratzka, S.L.; Brayton, K.A.; Palmer, G.H.; Lee, K.N. Succinate dehydrogenase gene arrangement and expression in Anaplasma phagocytophilum (2008), Gene, 414, 41-48.
Organisms: Anaplasma phagocytophilum
Protein: strains MRK,Webster, NY8, USG3 and Bridgeport grown in HL-60 cells, genes sdhA, sdhB, sdhC and sdhD
Cofactors: heme (the residues required for heme-binding are harbored by SdhC); ubiquinone (the residues required for quinone-binding are harbored by SdhD)
Metals and ions: Fe2+ (in the heme cofactor)
Subunits: SdhC and SdhD form an active complex
Cloning: genes sdhC and sdhD, DNA and amino acid sequence determination and analysis, the genes form an operon with the pep1 gene, genetic organization, transcriptional mapping, sdh gene phylogenetic analysis, overview
Names used: SDH; succinate dehydrogenase

Papaspyrou, K.; Rossmann, H.; Fottner, C.; Weber, M.M.; Mann, W.; Lackner, K.J.; Helling, K. Malignant paraganglioma caused by a novel germline mutation of the succinate dehydrogenase D-gene - a case report (2008), Head Neck, 30, 964-969.
Organisms: Homo sapiens
Natural substrates and products: approximately 10% to 15% of paragangliomas are caused by mutations in the succinate dehydrogenase genes SDHB, SDHC, or SDHD
Variants: R17X (naturally occuring mutation in the SDHD gene of a 29-year-old man showing metastases in both lungs and the liver, but no increased hormone production by the tumor, phenotype, overview)
Cloning: genes SDHB, SDHC, and SDHD, DNA and amino acid sequence determination and analysis, genotyping
Names used: SDH; succinate dehydrogenase

Ma, R.C.; Lam, C.W.; Chan, W.B.; So, W.Y.; Tong, S.F.; Chow, C.C.; Cockram, C.S. A Chinese family with familial paraganglioma syndrome due to succinate dehydrogenase deficiency (2007), Hong Kong Med. J., 13, 151-154.
Organisms: Homo sapiens
Natural substrates and products: succinate + ubiquinone; comment, then products: SDH is a key enzyme that catalyses the oxidation of succinate to fumarate in the tricarboxylic acid cycle. Functioning as mitochondrial complex II in the electron transport chain, it transfers electrons extracted from succinate to ubiquinone fumarate + ubiquinol
Substrates and products: succinate + ubiquinone -> fumarate + ubiquinol; succinate + ubiquinone SDH is a key enzyme that catalyses the oxidation of succinate to fumarate in the tricarboxylic acid cycle. Functioning as mitochondrial complex II in the electron transport chain, it transfers electrons extracted from succinate to ubiquinone; products: fumarate + ubiquinol
Cofactors: ubiquinone
Localisation: mitochondrion
Source tissue: brain; lung
Variants: mutations of genes SDHb and SDHDencoding subunits of SDH are involved in development of carcinoid tumours and bilateral phaeochromocytoma, phenotype, overview
Cloning: DNA and amino acid sequence determination of mutated genes SDHB and SDHD from a Chinese family with the familial paraganglioma syndrome, pedigree of the family, overview
Names used: mitochondrial complex II; SDH

Bonache, S.; Martinez, J.; Fernandez, M.; Bassas, L.; Larriba, S. Single nucleotide polymorphisms in succinate dehydrogenase subunits and citrate synthase genes: association results for impaired spermatogenesis (2007), Int. J. Androl., 30, 144-152.
Organisms: Homo sapiens
Protein: SDHB (P21912), SDHC (Q99643) (subunit encoding genes SDHA, and SDHD; SDHB (P21912): gene SDHB; subunit B encoding gene SDHB; SDHC (Q99643): gene SDHC; subunit C encoding gene SDHC)
Natural substrates and products: succinate + ubiquinone -> fumarate + ubiquinol
Cofactors: ubiquinone
Localisation: mitochondrion
Variants: single nucleotide polymorphisms in succinate dehydrogenase subunits genes are involved in impaired spermatogenesis, especially mutation c.456+32G>A of gene SDHA showing significant genotype association with impairment of sperm production, overview; single nucleotide polymorphisms in succinate dehydrogenase subunits genes are involved in impaired spermatogenesis, overview
Cloning: subunit B encoding gene SDHB, DNA and amino acid sequence determination, genotyping, overview; subunit C encoding gene SDHC, DNA and amino acid sequence determination, genotyping, overview; subunit encoding genes SDHA, and SDHD, DNA and amino acid sequence determination, genotyping, overview
Names used: complex II of the respiratory chain; dehydrogenase/complex II; SDH

Neuzil, J.; Dyason, J.C.; Freeman, R.; Dong, L.F.; Prochazka, L.; Wang, X.F.; Scheffler, I.; Ralph, S.J. Mitocans as anti-cancer agents targeting mitochondria: lessons from studies with vitamin E analogues, inhibitors of complex II (2007), J. Bioenerg. Biomembr., 39, 65-72.
Organisms: Bos taurus
Natural substrates and products: vitamin E analogues bind to the Qp site of the mitochondrial complex II causing the generation of superoxide triggering mitochondrial destabilisation and initiation of apoptotic pathways, mechanism, overview; succinate + ubiquinone -> fumarate + ubiquinol (complex II is the only membrane bound enzyme of the Krebs cycle, and it feeds electrons into the electron transport chain from the oxidation of succinate)
Substrates and products: succinate + ubiquinone -> fumarate + ubiquinol (electrons move from the FAD prosthetic group in SDH on to the two matrix subunits via a series of [Fe-S] redox clusters and possibly also via a heme group to end up at the terminal acceptor ubiquinone residing within the membrane subunits CybL and CybS)
Cofactors: ubiquinone
Inhibitors (-): alpha-tocopheryl succinate (binds to the Qp site of the mitochondrial complex II causing the generation of superoxide triggering mitochondrial destabilisation and initiation of apoptotic pathways, mechanism, overview); vitamin E analogues (epitomised by alpha-tocopheryl succinate affect the electron flow from complex II)
Localisation: mitochondrial membrane
Names used: mitochondrial complex II

Szeto, S.S.; Reinke, S.N.; Sykes, B.D.; Lemire, B.D. Ubiquinone-binding site mutations in the Saccharomyces cerevisiae succinate dehydrogenase generate superoxide and lead to the accumulation of succinate (2007), J. Biol. Chem., 282, 27518-27526.
Organisms: Saccharomyces cerevisiae
Protein: genes SDHA, SDHB, SDHC, and SDHD encding the four subunits of the enzyme
Natural substrates and products: succinate + ubiquinone -> fumarate + ubiquinol (SDH is an essential component of the electron transport chain and of the tricarboxylic acid cycle in the mitochondrial membrane)
Substrates and products: succinate + decylubiquinone -> fumarate + decylubiquinol (decylubiquinone-mediated reduction of dichlorophenol indophenol); succinate + oxidized 2,6-dichlorophenolindophenol -> fumarate + reduced 2,6-dichlorophenolindophenol (succinate-dependent, phenazine methosulfate-mediated malonate-sensitive reduction of 2,6-dichlorophenol indophenol)
Cofactors: 2,6-dichlorophenolindophenol; decylubiquinone; FAD; ubiquinone
Activators (+): phenazine methosulfate
Inhibitors (-): malonate
Specific activity: substrate specificities of wild-type and mutant enzymes, overview
Localisation: mitochondrial membrane
Variants: D88E (site-directed mutagenesis of a subunit Sdh4p residue, the mutant shows reduced activity, as well as accumulation and secretion of succinate, the mutant is sensitive to hyperoxia and paraquate and shows enhanced superoxide production in vivo and in vitro); D88K (site-directed mutagenesis of a subunit Sdh4p residue, the mutant shows reduced activity and FAD content); D88N (site-directed mutagenesis of a subunit Sdh4p residue, the mutant shows reduced activity and FAD content, as well as accumulation and secretion of succinate, the mutant is sensitive to hyperoxia and paraquate and shows enhanced superoxide production in vivo and in vitro); ubiquinone-binding site mutations in the succinate dehydrogenase generate superoxide and lead to the accumulation of succinate; R47C (site-directed mutagenesis of a subunit Sdh3p residue, the mutant shows reduced activity); R47E (site-directed mutagenesis of a subunit Sdh3p residue, the mutant shows reduced activity and FAD content); R47K (site-directed mutagenesis of a subunit Sdh3p residue, the mutant shows reduced activity, as well as accumulation and secretion of succinate, the mutant is sensitive to hyperoxia and paraquate and shows enhanced superoxide production in vivo and in vitro)
Subunits: tetramer (subunits SdhA, SdhB, SdhC, and SdhD)
Cloning: genes SDHA, SDHB, SDHC, and SDHD
Names used: mitochondrial succinate dehydrogenase; SDH

Byun, H.O.; Kim, H.Y.; Lim, J.J.; Seo, Y.H.; Yoon, G. Mitochondrial dysfunction by complex II inhibition delays overall cell cycle progression via reactive oxygen species production (2008), J. Cell. Biochem., 104, 1747-1759.
Organisms: Homo sapiens
Natural substrates and products: mitochondrial dysfunction by complex II inhibition delays overall cell cycle progression via reactive oxygen species production, overview, complex II defects are involved in ageing and cancers such as hereditary paraganglioma and familial pheochromocytoma, overview
Localisation: mitochondrial membrane
Source tissue: Chang cell; liver
pH optimum: 7.4 (assay at)
Temperature optimum: 37 °C (assay at)
Names used: complex II

Havekes, B.; Corssmit, E.P.; Jansen, J.C.; van der Mey, A.G.; Vriends, A.H.; Romijn, J.A. Malignant paragangliomas associated with mutations in the succinate dehydrogenase D gene (2007), J. Clin. Endocrinol. Metab., 92, 1245-1248.
Organisms: Homo sapiens
Natural substrates and products: subunit mutations are involved in development of malignant paragangliomas; succinate + ubiquinone -> fumarate + ubiquinol
Cofactors: ubiquinone
Variants: D92Y (the naturally occurring mutation of gene SDHD encoding subunit Sdh4p is involved in development of malignant paragangliomas with paraganglioma bone metastases, intrathoracic paraganglioma with lymph node metastases, locally invasive head-and-neck paraganglioma with destruction of the petrosal bone, and locally invasive paraganglioma of the bladder with lymph node metastases, phenotypes, overview)
Names used: SDH

Amar, L.; Baudin, E.; Burnichon, N.; Peyrard, S.; Silvera, S.; Bertherat, J.; Bertagna, X.; Schlumberger, M.; Jeunemaitre, X.; Gimenez-Roqueplo, A.P.; Plouin, P.F. Succinate dehydrogenase B gene mutations predict survival in patients with malignant pheochromocytomas or paragangliomas (2007), J. Clin. Endocrinol. Metab., 92, 3822-3828.
Organisms: Homo sapiens
Protein: patients with pheochromocytomas or paragangliomas
Natural substrates and products: germline mutations of the SDHB gene are correlated to an elevated risk of malignant, extradrenal tumor development, overview
Variants: germline mutations of the SDHB gene are correlated to an elevated risk of malignant, extradrenal tumor development, overview
Application: diagnostics (SDHB mutations are a marker for a prognostic risk of patients with pheochromocytomas or paragangliomas)
Names used: cf. EC 1.3.5.1; cf. EC 1.3.99.1; SDH

Lima, J.; Feijao, T.; Ferreira da Silva, A.; Pereira-Castro, I.; Fernandez-Ballester, G.; Maximo, V.; Herrero, A.; Serrano, L.; Sobrinho-Simoes, M.; Garcia-Rostan, G. High frequency of germline succinate dehydrogenase mutations in sporadic cervical paragangliomas in northern Spain: mitochondrial succinate dehydrogenase structure-function relationships and clinical-pathological correlations (2007), J. Clin. Endocrinol. Metab., 92, 4853-4864.
Organisms: Homo sapiens
Natural substrates and products: high frequency of germline succinate dehydrogenase mutations in sporadic cervical paragangliomas in northern Spain, mitochondrial succinate dehydrogenase structure-function relationships and clinical-pathological correlations
Localisation: mitochondrion
Variants: high frequency of germline succinate dehydrogenase mutations in sporadic cervical paragangliomas in northern Spain, determiunation of sequence variants, overview, mitochondrial succinate dehydrogenase structure-function relationships and clinical-pathological correlations, genotype-phenotype correlations, overview
Subunits: structure-function relationships of SDH based on the porcine heart enzyme crystal structure, modeling at 2.4 A resolution, PDB ID 1ZOY
Names used: cf.EC 1.3.99.1; SDH

Timmers, H.J.; Kozupa, A.; Eisenhofer, G.; Raygada, M.; Adams, K.T.; Solis, D.; Lenders, J.W.; Pacak, K. Clinical presentations, biochemical phenotypes, and genotype-phenotype correlations in patients with succinate dehydrogenase subunit B-associated pheochromocytomas and paragangliomas (2007), J. Clin. Endocrinol. Metab., 92, 779-786.
Organisms: Homo sapiens
Natural substrates and products: germline mutations of the gene SDHB encoding succinate dehydrogenase subunit B predispose to malignant paraganglioma. Despite an autosomal dominant pattern of inheritance, penetrance of the disease is incomplete and age dependent, overview; succinate + ubiquinone -> fumarate + ubiquinol
Cofactors: ubiquinone
Localisation: mitochondrion
Cloning: gene SDHB ecoding the subunit B, genotype-phenotype correlations among patients with SDHB mutations in different exons do not reveal obvious differences for age at presentation, biochemical phenotype, primary tumor size and location, distribution of metastatic lesions, or presence of additional head and neck paragangliomas, overview
Names used: SDH

Pigny, P.; Vincent, A.; Cardot Bauters, C.; Bertrand, M.; de Montpreville, V.T.; Crepin, M.; Porchet, N.; Caron, P. Paraganglioma after maternal transmission of a succinate dehydrogenase gene mutation (2008), J. Clin. Endocrinol. Metab., 93, 1609-1615.
Organisms: Homo sapiens
Natural substrates and products: mutations of the enzyme can cause hereditary paraganglioma and/or pheochromocytoma, overview
Variants: W43X (a naturally occurring mutation of the enzyme leads to hypermethylation of the seventh CTCF binding site in the germline and causes paragnaglioma after maternal transmission, study of a three-generation comprising mutation in the germline, phenotype and molecular analysis, overview)
Cloning: gene SDHD, encoding the cybS subunit of the succinate dehydrogenase, mapps to chromosome 11q23, genotyping of native wild-type and mutant genes, overview
Names used: SDH

Garrel, R.; Raynaud, P.; Raingeard, I.; Muyshondt, C.; Gardiner, Q.; Guerrier, B.; Pujol, P.; Coupier, I. An unusual succinate dehydrogenase gene mutation C in a case of laryngeal paraganglioma (2008), J. Laryngol. Otol., 2008, 1-4.
Organisms: Homo sapiens
Variants: W61X (an unusual naturally occurring SDHC gene non-sense mutation in a case of laryngeal paraganglioma, phenotype with an additional thyroid papillary carcinoma, overview)
Application: diagnostics (mutations of SDH subunit encoding genes are good markers for paraganglioma)
Names used: SDH

Kiyomoto, B.H.; Tengan, C.H.; Godinho, R.O. Effects of short-term zidovudine exposure on mitochondrial DNA content and succinate dehydrogenase activity of rat skeletal muscle cells (2008), J. Neurol. Sci., 268, 33-39.
Organisms: Rattus norvegicus
Substrates and products: enzyme assay using the 3-(4,5-dimethylthiazol-2-yl)-2,5-diphenyltetrazolium bromide method
Inhibitors (-): zidovudine, i.e. 3'-azido-3'-deoxythymidine or AZT, represses the enzyme content in mitochondria of cultured rat muscle cells by 13% via reducing the mitochondrial DNA content by 66% at 0.1 mg/ml, histochemic analysis, overview
Localisation: mitochondrion
Source tissue: cell culture; skeletal muscle (cultured cells)
pH optimum: 7.4 (assay at)
Temperature optimum: 37 °C (assay at)
Names used: cf. EC 1.3.5.1; cf. EC 1.3.99.1; SDH

Hargreaves, I.P.; Duncan, A.J.; Wu, L.; Agrawal, A.; Land, J.M.; Heales, S.J. Inhibition of mitochondrial complex IV leads to secondary loss complex II-III activity: implications for the pathogenesis and treatment of mitochondrial encephalomyopathies (2007), Mitochondrion, 7, 284-287.
Organisms: Homo sapiens
Natural substrates and products: inhibition of mitochondrial complex IV leads to secondary loss complex II-III activity: implications for the pathogenesis and treatment of mitochondrial encephalomyopathies, overview; succinate + ubiquinone -> fumarate + ubiquinol
Localisation: mitochondrion
Source tissue: astrocytoma cell
Names used: mitochondrial complex II